A drug

## Properties
  Formula: C11H9I3N2O4
  Exact mass: 613.7696
  Mol weight: 613.91

## Efficacy
  Diagnostic aid (radiopaque medium)

## Interactions
  DDI search

Name of this drug: Diatrizoic acid (USP)
KEGG drug D02240
Also called: Amidotrizoic acid (JP18)

## Classification
  Anatomical Therapeutic Chemical (ATC) classification > V VARIOUS > V08 CONTRAST MEDIA > V08A X-RAY CONTRAST MEDIA, IODINATED > V08AA Watersoluble, nephrotropic, high osmolar X-ray contrast media > V08AA01 Diatrizoic acid
  Drugs listed in the Japanese Pharmacopoeia > Chemicals

## Comment
  ATC code: V08AA01
  Chemical structure group: DG01172
  Product (DG01172): D01940<JP/US> D02015<US>

## Cross-references
  CAS: 117-96-4
  PubChem: 7849299
  LigandBox: D02240
  NIKKAJI: J5.294I
